chorismate mutase:pheA (P-protein, pheA, UniProt P0A9J8)

Organism: Escherichia coli K-12
EC: 5.4.99.5; 4.2.1.51
Copies in the complex: 2

Function:
Involved in chorismate mutase activity. Chorismate = prephenate.

Reactions catalysed:
Chorismate => Prephenate
Prephenate + Hydrogen Ion => Carbon dioxide + Water + Phenylpyruvic acid